Pathway figure: Wnt/Beta-catenin signaling pathway
Paper: Regulation of MYC gene expression by aberrant Wnt/β-catenin signaling in colorectal cancer. Sherri Rennoll, et al. World J Biol Chem. 2015 Nov 26;6(4):290-300. PMC4657124, F1
Text mining of the figure suggests these Homo sapiens genes: LRP6, LRP5, APC

Caption: The Wnt/β-catenin signaling pathway. A: In the absence of a Wnt ligand, cytoplasmic β-catenin is targeted for proteasomal degradation by a multi-protein “destruction complex”. Within the nucleus, TCF/Lef at WREs associates with the TLE co-repressor to repress Wnt/β-catenin target gene expression; B: Upon Wnt ligand binding to the FZD and LRP5/6 co-receptor complex, AXIN1/2 is recruited to the plasma membrane and the destruction complex is inactivated. β-Catenin subsequently translocates to the nucleus where it binds TCF/Lef assembled at WREs and recruits co-activator complexes to activate Wnt/β-catenin target gene expression; C: In CRCs, truncations of the APC protein prevent efficient targeting of β-catenin for proteasomal degradation. Therefore, nuclear β-catenin levels are elevated and aberrantly associate with TCF/Lef at WREs to drive deregulated expression of Wnt/β-catenin target genes. WRE: Wnt responsive DNA element; TCF/Lef: T-cell factor/Lymphoid enhancer factor; TLE: Transducin-like enhancer; FZD: Frizzled; LRP5/6: Lipoprotein receptor-related protein 5 or 6; AXIN1/2: Axis inhibition proteins 1 and/or 2; CRC: Colorectal cancer; APC: Adenomatous polyposis coli; GSK3: Glycogen synthase kinase three; CK1: Casein kinase 1.
